Organism: Yersinia pestis (strain Pestoides F)

Member: o-succinylbenzoate synthase, gene menC (YPDSF_1934), UniProt A4TM05, EC 4.2.1.113
  (1R,6R)-6-hydroxy-2-succinyl-cyclohexa-2,4-diene-1-carboxylate = 2-succinylbenzoate + H2O [RHEA:10196]
  Cofactors: a divalent metal cation
  Evidence for the pathway: by sequence model
Member: 2-succinyl-5-enolpyruvyl-6-hydroxy-3-cyclohexene-1-carboxylate synthase, gene menD (YPDSF_1937), UniProt A4TM08, EC 2.2.1.9
  isochorismate + 2-oxoglutarate + H(+) = 5-enolpyruvoyl-6-hydroxy-2-succinyl-cyclohex-3-ene-1-carboxylate + CO2 [RHEA:25593]
  Cofactors: Mg(2+), Mn(2+), thiamine diphosphate
  Function: Catalyzes the thiamine diphosphate-dependent decarboxylation of 2-oxoglutarate and the subsequent addition of the resulting succinic semialdehyde-thiamine pyrophosphate anion to isochorismate to yield 2-succinyl-5-enolpyruvyl-6-hydroxy-3-cyclohexene-1-carboxylate (SEPHCHC).
  Evidence for the pathway: by sequence model
Member: 2-succinyl-6-hydroxy-2,4-cyclohexadiene-1-carboxylate synthase, gene menH (YPDSF_1936), UniProt A4TM07, EC 4.2.99.20
  5-enolpyruvoyl-6-hydroxy-2-succinyl-cyclohex-3-ene-1-carboxylate = (1R,6R)-6-hydroxy-2-succinyl-cyclohexa-2,4-diene-1-carboxylate + pyruvate [RHEA:25597]
  Evidence for the pathway: by sequence model

Sub-pathway: menaquinol from 1,4-dihydroxy-2-naphthoate
Step 2 of 2: Ubiquinone/menaquinone biosynthesis C-methyltransferase UbiE, gene ubiE (YPDSF_3398), UniProt A4TR39, EC 2.1.1.163, 2.1.1.201
  a 2-demethylmenaquinol + S-adenosyl-L-methionine = a menaquinol + S-adenosyl-L-homocysteine + H(+) [RHEA:42640]
  a 2-methoxy-6-(all-trans-polyprenyl)benzene-1,4-diol + S-adenosyl-L-methionine = a 5-methoxy-2-methyl-3-(all-trans-polyprenyl)benzene-1,4-diol + S-adenosyl-L-homocysteine + H(+) [RHEA:28286]
  Evidence for the pathway: by sequence model

Pathway: menaquinone biosynthesis (quinol/quinone metabolism) in Yersinia pestis (strain Pestoides F).
